Regulated operon: ypuD
Organism: Bacillus subtilis 168
Source: DBTBS 4.1

Genes
Genes Synonyms Direction Genome position Function COG ID
ypuD
- 2431737..2432081

 

Operon evidence: Northern blotting (0.6 kb transcript)
Reference: Azevedo V, et al. (1993), Genbank L09228

Promoters

Binding factor Regulation Location Absolute position Binding seq.(cis-element) Experimental evidence
LexA Negative ND 2432233..2432256 AAAACAGAACATAAATTCGTATAT Au N, et al. (2005): GS

Terminator

Terminator sequence Absolute position Position from stop codon Free energy [kcal/mol] Downstream of
AAAAACATCACCTTTCGGATCGAAGGGTGATGTTTTGTTTTTCTCAA
     >>>>>>>>>>>>   <<<<<<<<<<<<
2431706..2431732
5..31
-19.4
ypuD
